IL17RB (Homo sapiens): relations recorded in PhosphoSitePlus

IL17RB has its phosphorylation controlled by MAP3K21 [PMID 33658352].